ZDB-PUB-190610-4 clc-K/barttin in chloride transport
GO-CAM causal activity model. Organism: Danio rerio.
Gene products: bsnd, clcnk

Activities:
1. chloride transmembrane transporter activity, enabled by clcnk [PMID 31177533]
   part of: chloride ion homeostasis [PMID 31177533]
2. chloride transmembrane transporter activity, enabled by bsnd [PMID 31177533]
Other statements:
- bsnd
- chloride transmembrane transporter activity